A KEGG ortholog group

Pathways
  Parathyroid hormone synthesis, secretion and action (map04928)
  Endocrine and other factor-regulated calcium reabsorption (map04961)

Functional classification
  KEGG Orthology (KO) > Brite Hierarchies > Protein families: signaling and cellular processes > Ion channels
  Ion channels > Voltage-gated cation channels > Transient receptor potential channel (TRP)

The ortholog described above: transient receptor potential cation channel subfamily V member 5
KEGG ortholog K04974
Symbol: TRPV5

Genes in model organisms
  Homo sapiens (human): TRPV5
  Mus musculus (house mouse): Trpv5
  Drosophila melanogaster (fruit fly): nan
  Caenorhabditis elegans (nematode): ocr-1, ocr-2, ocr-3, ocr-4
  Rattus norvegicus (rat): Trpv5

Cross-references
  GO: 0005262
  TC: 1.A.4.2.3 1.A.4.2.10

References
  Muller D et al. Molecular cloning, tissue distribution, and chromosomal mapping of the human epithelial Ca2+ channel (ECAC1). Genomics 67:48-53 (2000) doi:10.1006/geno.2000.6203
